Organism: Pongo abelii (Sumatran orangutan) (Pongo pygmaeus abelii)

Member: Peroxisomal acyl-coenzyme A oxidase 1, gene ACOX1, UniProt Q5RC19, EC 1.3.3.6
  a 2,3-saturated acyl-CoA + O2 => a (2E)-enoyl-CoA + H2O2 [RHEA:38959]
  a very-long-chain 2,3-saturated fatty acyl-CoA + O2 => a very-long-chain (2E)-enoyl-CoA + H2O2 [RHEA:78847]
  triacontanoyl-CoA + O2 => (2E)-triacontenoyl-CoA + H2O2 [RHEA:85319]
  octacosanoyl-CoA + O2 => (2E)-octacosenoyl-CoA + H2O2 [RHEA:85323]
  hexacosanoyl-CoA + O2 => (2E)-hexacosenoyl-CoA + H2O2 [RHEA:78631]
  tetracosanoyl-CoA + O2 => (2E)-tetracosenoyl-CoA + H2O2 [RHEA:40319]
  (17Z)-hexacosenoyl-CoA + O2 => (2E,17Z)-hexacosadienoyl-CoA + H2O2 [RHEA:83115]
  (15Z)-tetracosenoyl-CoA + O2 => (2E,15Z)-tetracosadienoyl-CoA + H2O2 [RHEA:83047]
  (6Z,9Z,12Z,15Z,18Z)-tetracosapentaenoyl-CoA + O2 => (2E,6Z,9Z,12Z,15Z,18Z)-tetracosahexaenoyl-CoA + H2O2 [RHEA:39135]
  (6Z,9Z,12Z,15Z,18Z,21Z)-tetracosahexaenoyl-CoA + O2 => (2E,6Z,9Z,12Z,15Z,18Z,21Z)-tetracosaheptaenoyl-CoA + H2O2 [RHEA:39119]
  a long-chain 2,3-saturated fatty acyl-CoA + O2 => a long-chain (2E)-enoyl-CoA + H2O2 [RHEA:78851]
  docosanoyl-CoA + O2 => (2E)-docosenoyl-CoA + H2O2 [RHEA:78571]
  eicosanoyl-CoA + O2 => (2E)-eicosenoyl-CoA + H2O2 [RHEA:78587]
  octadecanoyl-CoA + O2 => (2E)-octadecenoyl-CoA + H2O2 [RHEA:38971]
  hexadecanoyl-CoA + O2 => (2E)-hexadecenoyl-CoA + H2O2 [RHEA:40167]
  tetradecanoyl-CoA + O2 => (2E)-tetradecenoyl-CoA + H2O2 [RHEA:40183]
  (13Z)-docosenoyl-CoA + O2 => (2E,13Z)-docosadienoyl-CoA + H2O2 [RHEA:83059]
  (11Z)-eicosenoyl-CoA + O2 => (2E,11Z)-eicosadienoyl-CoA + H2O2 [RHEA:86155]
  (9Z)-octadecenoyl-CoA + O2 => (2E,9Z)-octadecadienoyl-CoA + H2O2 [RHEA:86167]
  (7Z)-hexadecenoyl-CoA + O2 => (2E,7Z)-hexadecadienoyl-CoA + H2O2 [RHEA:86487]
  (5Z)-tetradecenoyl-CoA + O2 => (2E,5Z)-tetradecadienoyl-CoA + H2O2 [RHEA:86591]
  (11Z)-docosenoyl-CoA(4-) + O2 => (2E,11Z)-docosadienoyl-CoA + H2O2 [RHEA:86107]
  (9Z)-eicosenoyl-CoA + O2 => (2E,9Z)-eicosadienoyl-CoA + H2O2 [RHEA:87099]
  (7Z)-octadecenoyl-CoA + O2 => (2E,7Z)-octadecadienoyl-CoA + H2O2 [RHEA:87103]
  (5Z)-hexadecenoyl-CoA + O2 => (2E,5Z)-hexadecadienoyl-CoA + H2O2 [RHEA:87107]
  (4Z,7Z,10Z,13Z,16Z)-docosapentaenoyl-CoA + O2 => (2E,4Z,7Z,10Z,13Z,16Z)-docosahexaenoyl-CoA + H2O2 [RHEA:84735]
  (4Z,7Z,10Z,13Z,16Z,19Z)-docosahexaenoyl-CoA + O2 => (2E,4Z,7Z,10Z,13Z,16Z,19Z)-docosaheptaenoyl-CoA + H2O2 [RHEA:84211]
  (5Z,8Z,11Z,14Z)-eicosatetraenoyl-CoA + O2 => (2E,5Z,8Z,11Z,14Z)-eicosatetraenoyl-CoA + H2O2 [RHEA:84859]
  (5Z,8Z,11Z,14Z,17Z)-eicosapentaenoyl-CoA + O2 => (2E,5Z,8Z,11Z,14Z,17Z)-eicosahexaenoyl-CoA + H2O2 [RHEA:69643]
  (6Z,9Z,12Z)-octadecatrienoyl-CoA + O2 => (2E,6Z,9Z,12Z)-octadecatetraenoyl-CoA + H2O2 [RHEA:84907]
  (6Z,9Z,12Z,15Z)-octadecatetraenoyl-CoA + O2 => (2E,6Z,9Z,12Z,15Z)-octadecapentaenoyl-CoA + H2O2 [RHEA:84723]
  (4Z,7Z,10Z)-hexadecatrienoyl-CoA + O2 => (2E,4Z,7Z,10Z)-hexadecatetraenoyl-CoA + H2O2 [RHEA:84911]
  (4Z,7Z,10Z,13Z)-hexadecatetraenoyl-CoA + O2 => (2E,4Z,7Z,10Z,13Z)-hexadecapentaenoyl-CoA + H2O2 [RHEA:84727]
  (5Z,8Z,11Z)-tetradecatrienoyl-CoA + O2 => (2E,5Z,8Z,11Z)-tetradecatetraenoyl-CoA + H2O2 [RHEA:84731]
  a medium-chain 2,3-saturated fatty acyl-CoA + O2 => a medium-chain (2E)-enoyl-CoA + H2O2 [RHEA:78855]
  dodecanoyl-CoA + O2 => (2E)-dodecenoyl-CoA + H2O2 [RHEA:40171]
  decanoyl-CoA + O2 => (2E)-decenoyl-CoA + H2O2 [RHEA:40179]
  octanoyl-CoA + O2 => (2E)-octenoyl-CoA + H2O2 [RHEA:40175]
  hexanoyl-CoA + O2 => (2E)-hexenoyl-CoA + H2O2 [RHEA:40311]
  hexadecanedioyl-CoA + O2 => (2E)-hexadecenedioyl-CoA + H2O2 [RHEA:40275]
  glutaryl-CoA + O2 => (2E)-glutaconyl-CoA + H2O2 [RHEA:40315]
  Cofactors: FAD
  Location: Peroxisome
  Function: Involved in the initial and rate-limiting step of peroxisomal beta-oxidation of straight-chain saturated and unsaturated very-long-chain fatty acids. Catalyzes the desaturation of fatty acyl-CoAs that have a saturated bond between C2 and C3 (2,3-saturated acyl-CoA) to 2-trans-enoyl-CoAs ((2E)-enoyl-CoAs), and donates electrons directly to molecular oxygen (O(2)), thereby producing hydrogen peroxide (H(2)O(2)). May play a role in peroxisomal beta-oxidation step in polyunsaturated fatty acids (PUFAs) biosynthesis. Possibly regulates systemic levels of docosahexaenoic acid (DHA, C22:6n-3) through a process involving endoplasmic reticulum desaturation and elongation of alpha-linolenic acid (ALA, C18:3n-3) to form tetracosahexaenoic acid (THA, C24:6n-3), which is then beta-oxidized to DHA in peroxisomes (By similarity). Involved in VLCFA-dependent hepatic-to-adipose tissue inter-organ signaling in response to diet. Through hepatic beta-oxidation of THA, may regulate THA systemic levels and THA-dependent activation of FFAR4 signaling in adipocytes, limiting adipose tissue thermogenesis (By similarity).
  Function: [Isoform 1]: Shows highest activity against medium-chain fatty acyl-CoAs. Shows optimum activity with a chain length of 10 carbons (decanoyl-CoA) in vitro.
  Function: [Isoform 2]: Is active against a much broader range of substrates and shows activity towards long-chain fatty acyl-CoAs.
Member: Peroxisomal acyl-coenzyme A oxidase 3, gene ACOX3, UniProt Q5RAU0, EC 1.3.3.6
  a 2,3-saturated acyl-CoA + O2 => a (2E)-enoyl-CoA + H2O2 [RHEA:38959]
  (2S)-pristanoyl-CoA + O2 => (2E)-pristenoyl-CoA + H2O2 [RHEA:40459]
  decanoyl-CoA + O2 => (2E)-decenoyl-CoA + H2O2 [RHEA:40179]
  hexadecanoyl-CoA + O2 => (2E)-hexadecenoyl-CoA + H2O2 [RHEA:40167]
  tetracosanoyl-CoA + O2 => (2E)-tetracosenoyl-CoA + H2O2 [RHEA:40319]
  hexadecanedioyl-CoA + O2 => (2E)-hexadecenedioyl-CoA + H2O2 [RHEA:40275]
  Cofactors: FAD
  Location: Peroxisome
  Evidence for the pathway: by similarity

Pathway: peroxisomal fatty acid beta-oxidation (lipid metabolism) in Pongo abelii (Sumatran orangutan) (Pongo pygmaeus abelii).
